One subsystem of iCW773R, a genome-scale metabolic model of Corynebacterium glutamicum ATCC 13032: 13 reactions and 17 genes.
The model file names no subsystems; reactions are grouped by the subsystem or pathway that their identifiers have in BiGG, VMH, KEGG or MetaCyc, so a group may be only a fragment of its pathway.

1. fumarate reductase, EC 1.3.99.1
   2-Demethylmenaquinol 8 + Fumarate → 2-Demethylmenaquinone 8 + Succinate  (cytosol)
   Genes: CGL_RS01900 and Cgl0371 and Cgl0372

2. fumarase, EC 4.2.1.2
   Fumarate + H2O ⇌ L-Malate  (cytosol)
   Genes: Cgl1010

3. malate dehydrogenase, EC 1.1.1.37
   L-Malate + Nicotinamide adenine dinucleotide ⇌ H+ + Nicotinamide adenine dinucleotide - reduced + Oxaloacetate  (cytosol)
   Genes: CGL_RS11800

4. citrate synthase, EC 2.3.3.1
   Acetyl-CoA + H2O + Oxaloacetate → Citrate + Coenzyme A + H+  (cytosol)
   Genes: CGL_RS03475 or CGL_RS04170

5. aconitase (half-reaction A, Citrate hydro-lyase), EC 4.2.1.3
   Citrate ⇌ cis-Aconitate + H2O  (cytosol)
   Genes: can

6. aconitase (half-reaction B, Isocitrate hydro-lyase), EC 4.2.1.3
   cis-Aconitate + H2O ⇌ Isocitrate  (cytosol)
   Genes: can

7. isocitrate dehydrogenase (NADP), EC 1.1.1.42
   Isocitrate + Nicotinamide adenine dinucleotide phosphate → 2-Oxoglutarate + CO2 + Nicotinamide adenine dinucleotide phosphate - reduced  (cytosol)
   Genes: CGL_RS03315

8. 2-Oxoglutarate dehydrogenase, EC 1.2.4.2
   2-Oxoglutarate + Coenzyme A + Nicotinamide adenine dinucleotide → CO2 + Nicotinamide adenine dinucleotide - reduced + Succinyl-CoA  (cytosol)
   Genes: CGL_RS05635 and lpdA and sucB and aceE

9. succinyl-CoA synthetase (ADP-forming), EC 6.2.1.5
   ADP + Phosphate + Succinyl-CoA → ATP + Coenzyme A + Succinate  (cytosol)
   Genes: sucC and sucD

10. Citrate lyase, EC 4.1.3.6
   Citrate → Acetate + Oxaloacetate  (cytosol)
   Genes: CGL_RS04335

11. Malate dehydrogenase (ubiquinone 8 as acceptor), EC 1.1.5.4
   L-Malate + Ubiquinone-8 → Oxaloacetate + Ubiquinol-8  (cytosol)
   Genes: mqo

12. Malate dehydrogenase (menaquinone 8 as acceptor), EC 1.1.5.4
   L-Malate + Menaquinone 8 → Menaquinol 8 + Oxaloacetate  (cytosol)
   Genes: CGL_RS11800

13. fumarate reductase, EC 1.3.99.1
   Fumarate + Menaquinol 8 → Menaquinone 8 + Succinate  (cytosol)
   Genes: CGL_RS01900 and Cgl0371 and Cgl0372

Genes: can, CGL_RS05635, lpdA, sucB, aceE, CGL_RS04335, CGL_RS03475, CGL_RS04170, CGL_RS01900, Cgl0371, Cgl0372, Cgl1010, CGL_RS03315, CGL_RS11800, mqo, sucC, sucD

Subsystem: Citric Acid Cycle